Redox regulation of IRE1A to control UPR
Redox signaling and unfolded protein response coordinate cell fate decisions under ER stress. Zhe Zhang, et al. Redox Biol. 2019 Jul;25:101047. PMC6859529, Fig. 7

Redox regulation of IRE1α to control UPR. (A) Under physiological condition, the Cyst148 of IRE1α forms an intermolecular disulfide bond with PDIA6 and is therefore kept in an inactive state. PDIA6 can also form a complex with BiP by non-covalent bonding to catalyze the oxidative protein folding. Under ER stress, IRE1α forms tetramers through disulfide bonds and is auto-phosphorylated, activating downstream signals. (B) IRE1α is able to sense the level of ROS in the ER or cytoplasm. Under oxidative stress, Cys715 that locates in the cytoplasmic region of IRE1α is sulfenylated by ROS (generated from NOXs, ER as well as mitochondria), thus activating the MAPK pathway to initiate NRF2-mediated antioxidant system, meanwhile inhibiting the UPR-initiating function of IRE1α.

Possible Homo sapiens genes, matched automatically to the figure's text: PDIA6, TRAF2, XBP1
